Possible Homo sapiens genes, matched automatically to the figure's text: FGF21, FGF19, FGFR4, KLB, TG, CYP7A1, TGFBI

Caption: FGF19 and FGF21 treatment of NASH. The effect on hepatic steatosis, inflammation and fibrosis seem to be mediated via activation of the FGFR1c/KLB complex in the CNS and in the adipose tissue. FGF21 has been shown to decrease insulin release which will increase hepatic beta-oxidation and decrease DNL. FGF21 is furthermore a strong inducer of adiponectin release which has been shown to have several beneficial effects on NASH. FGF21 also increases the antioxidant capacity of the liver and increase the mitochondrial function. In addition, FGF21 lowers plasma TG, LDLc, and increases plasma HDLc. FGF19 has also been shown to activate the FGFR1c/KLB pathway but in addition FGF19 decreases bile acids synthesis via FGFR4/KLB activation, which has beneficial effect on NASH. It is unknown, if FGF21 activates the FGFR4/KLB complex and if other FGFRs (FGFR2c and FGFR3c) expressed in liver are involved in direct action of FGF19 or FGF21.
Paper: FGF19 and FGF21 for the Treatment of NASH—Two Sides of the Same Coin? Differential and Overlapping Effects of FGF19 and FGF21 From Mice to Human. Emma Henriksson, et al. Front Endocrinol (Lausanne). 2020;11:601349. PMC7783467, F3
Pathway figure: FGF19 and FGF21 treatment of NASH
